Reaction: NADP+ + D-Sorbitol 6-phosphate <-> H+ + NADPH + Sorbose 1-phosphate (SABIO-RK)
Pathways: Fructose and mannose metabolism; Metabolic pathways
KEGG Reaction: R03234